Compound: 17beta-Hydroxy-2alpha-methyl-5alpha-estran-3-one
KEGG compound C15326

## Properties
  Formula: C19H30O2
  Exact mass: 290.2246
  Mol weight: 290.44

## Cross-references
  PubChem: 17396323
  ChEBI: 79828
  NIKKAJI: J143.428D
